Reaction: H+ + NADPH + N-Methyl-4-piperidone <-> NADP+ + N-Methylpiperidin-4-ol (SABIO-RK)

Cochlearia officinalis: tropinone reductase I (EC 1.1.1.206), TR (A7DY56). Source: The functional divergence of short-chain dehydrogenases involved in tropinone reduction (PMID 18221363).
  - NADPH + N-Methyl-4-piperidone + H+ => N-Methylpiperidin-4-ol + NADP+; rate law Michaelis-Menten; recombinant; pH 6.4, 30 °C; concentration(N-Methyl-4-piperidone) 1e-05 to 0.025 M, Vmax 2.953e-05 ± 2.015e-06 katal g^-1, kcat/Km(N-Methyl-4-piperidone) 2374 M^-1 s^-1, concentration(unknown compound) 0.001 to 0.05 mg/ml, Km(N-Methyl-4-piperidone) 0.007583 ± 0.000138 M, concentration(NADPH) 0.0002 M